Caption: The metabolic pathway analysis of structural genes involved in anthocyanin biosynthesis of R. rugosa.
Paper: RrGT2, A Key Gene Associated with Anthocyanin Biosynthesis in Rosa rugosa, Was Identified Via Virus-Induced Gene Silencing and Overexpression. Xiaoming Sui, et al. Int J Mol Sci. 2018 Dec;19(12):4057. PMC6321322, F6
Pathway figure: The metabolic pathway analysis of structural genes involved in anthocyanin biosynthesis of R
